MNXR161164: Phospholipid: diacylglycerol acyltransferase (20:5(5Z,8Z,11Z,14Z,17Z)/20:5(5Z,8Z,11Z,14Z,17Z)/16:0)

Reaction: 1,2-Diacyl-sn-glycerol(20:5(5Z,8Z,11Z,14Z,17Z)/20:5(5Z,8Z,11Z,14Z,17Z)) (MNXM1091561) + Phosphatidylcholine(14:0/16:0) (MNXM1093703) = 1-14:0-2-lysophosphatidylcholine (MNXM1091648) + Triacylglycerol (20:5(5Z,8Z,11Z,14Z,17Z)/20:5(5Z,8Z,11Z,14Z,17Z)/16:0) (MNXM1094226)
Not balanced or not checked.
Compounds:
- 1,2-Diacyl-sn-glycerol(20:5(5Z,8Z,11Z,14Z,17Z)/20:5(5Z,8Z,11Z,14Z,17Z)) (MNXM1091561; biggM:12dgr205n3)
- Phosphatidylcholine(14:0/16:0) (MNXM1093703; biggM:pc140160)
- 1-14:0-2-lysophosphatidylcholine (MNXM1091648; biggM:1agpc140)
- Triacylglycerol (20:5(5Z,8Z,11Z,14Z,17Z)/20:5(5Z,8Z,11Z,14Z,17Z)/16:0) (MNXM1094226; biggM:tag205n3205n3160)

The same reaction in each source database:
- BiGG PLDAGAT_EPA_EPA_PALM_PC_1_c (Phospholipid: diacylglycerol acyltransferase (20:5(5Z,8Z,11Z,14Z,17Z)/20:5(5Z,8Z,11Z,14Z,17Z)/16:0)): 1-14:0-2-lysophosphatidylcholine + Triacylglycerol (20:5(5Z,8Z,11Z,14Z,17Z)/20:5(5Z,8Z,11Z,14Z,17Z)/16:0) = 1,2-Diacyl-sn-glycerol(20:5(5Z,8Z,11Z,14Z,17Z)/20:5(5Z,8Z,11Z,14Z,17Z)) + Phosphatidylcholine(14:0/16:0)
